CNN1
Type: protein
Organism: Homo sapiens
Identifier: P51911
Protein name: Calponin-1

Curated causal relations that act on it:
SRF (Serum response factor) increases the expression of CNN1 by transcriptional regulation (indirect).
  Evidence (PMID 21673106; Homo sapiens, muscle, smooth muscle): In particular, high expression of vsmc-specific genes, such as smooth muscle -actin (sma), calponin1 (cnn), and sm22 (sm22) are associated with the contractile vsmc phenotype. Transcription of contractile genes is regulated by srf through a dna sequence motif known as the carg box (cc(a/t)6gg), which is present in the promoters of vsmc-specific genes.

FYN (Tyrosine-protein kinase Fyn) down-regulates the activity of CNN1 by phosphorylation at Tyr261 (SQRGMTVyGLPRQVY), Tyr182 (SQQGMTAyGTRRHLY).
  Evidence (PMID 15206927; Chlorocebus aethiops, COS-7 cell): We identify, for the first time, tyrosine-phosphorylated calponin h3 within COS 7 cells, before and after their transfection with the pSV vector containing cDNA encoding the cytoplasmic, Src-related, tyrosine kinase, Fyn. we have localized the tyrosines phosphorylated without actin to Tyr261 in calponin h3 and to Tyr261 and Tyr182 in calponin h1. Tyrosine phosphorylation of calponins inhibits their binding to F-actin